Category: growth_factor
Organism: Homo sapiens
Source: Baccin2019, subclass

Members (45):
- ARTN, BDNF, BTC, CCN2, CCN3, CRIPTO, EFEMP1, EGF, EPGN, EREG, FGF1, FGF17, FGF18, FGF19, FGF23, FGF4, FGF5, FGF6, FGF7, FGF9, GDNF, HBEGF, HGF, IGF1, IGF2, JAG2, LEP, M0R343, MDK, MIA, NGF, NRG3, NRG4, NRTN, NTF3, NTF4, PDGFA, PDGFC, PDGFD, PGF, PROK1, PTN, TGFA, VEGFB, VEGFC